MNXR97167: reaction in the MetaNetX namespace

Reaction: CTP + 1,2-sn-glycerol 3-phosphate = diphosphate + Cdp diacylglycerol (C19:0, C19:0)
Not balanced or not checked.

The same reaction in each source database:
- BiGG DASYN190190: Diphosphate + Cdp diacylglycerol (C19:0, C19:0) = CTP C9H12N3O14P3 + H+ + 1,2-sn-glycerol 3-phosphate
